PARP16
Organism: Homo sapiens
Identifier: Q8N5Y8
Protein name: Protein mono-ADP-ribosyltransferase PARP16

Regulation collected from pathway and interaction resources:
FOXP3 (Forkhead box protein P3) regulates transcription of PARP16 [HTRIdb; PMID 20554955]

Intercellular roles and location: intracellular, transmembrane, transmembrane predicted